Curated chemical-gene interactions, Comparative Toxicogenomics Database
Organism: Rattus norvegicus

The compound results in increased expression of mRNA:
- Acad9, Adcy5, Adra1b, Adrm1, Akt2, Aktip, Ank3, Apc2, Aqp3, Arhgap20, Arhgef5, Ark2c, Art3, Asgr2, Atp5pd, Bpi, Btg1c, C1ql2, C1qtnf4, Cby2, Ccdc179, Ccl19, Cenpt, Cfap100, Chct1, Chmp4c, Cib2, Cibar1, Cirop, Cldn3, Clstn3, Cnih2, Col18a1, Col4a1, Col4a3, Cplx1, Cracdl, Crisp2, Ctdspl, Ctns, Cyp3a18, Dnajb8, Dnm2, Dok5, Dpf3, Dscam, Eef2k, Eme1, Epb41l3, Fam234a, Fbln5, Fcgbpl1, Fn3krp, Fntb, Frem3, Fscn2, Fundc1, Fxyd4, Gclm, Gdf11, Gkn1, Gpc2, Grip2, Grm3, Gtf3c6, Gzmn, Hbe1, Hbg1, Hcrt, Hdac8, Hells, Hes3, Hif1an, Hjurp, Hook2, Hspa4, Hspb7, Htr2a, Ins2, Ka11, Kank3, Kcng4, Kics2, Kifap3, Kifc3, Klhl42, Klk1c10, Krt13, Lgals1, Lhx2, Lrrc30, Lyrm2, Mapk13, Mau2, Melk, Mfhas1, Mgll, Micu2, Mmp2, Mpp2, Mrgpre, Mrpl34, Msgn1, Mtap, Mtss1, Mycn, Myh14, Nat8f5, Nectin4, Nfib, Nfkbib, Nudt15, Oc90, Olr1454, Or1e22, Or2a7, Or4x6, Or52e5, Or5b123b, Otog, P4htm, Pcsk4, Pklr, Pla2g5, Plac9, Ppp1r3c, Prlhr, Prm1, Oprpn, Prorp, Prss30, Ptpn5, Rec8, Rell2, Rgs6, Rmdn3, Rpl23a-ps6, RT1-Db1, RT1-M10-ps1, Rundc3a, Ryr1, Sag, Sall2, Sbspon, Selenom, Sfrp4, Sgta, Sh2d2a, Sh3rf2, Sh3tc2 (PMID 23829299)
- Slc16a11, Slc17a7, Slc41a1, Slc5a2, Smox, Snx15, Socs1, Spata7, Sptbn2, Stard6, Sufu, Tamalin, Tfr2, Timp4, Tmem9, Tmem98, Tpm1, Treh, Trim17, Tulp4, Ubap1l, Ubash3b, Ucp1, Uqcc1-ps1, Ush1g, Vamp2, Vkorc1l1, Wipi2, Zbtb22, Zfp955a, ZNF280D, Zfp444 (PMID 23829299)
- Cyp2b1, Cyp3a23-3a1, Nr1i2, Nr1i3 (PMID 23770461)

The compound results in decreased expression of mRNA:
- Ache, Aggf1, Akap9, Aldh6a1, Alkbh8, Ankrd34b, Apobr, Arhgef10, Arid5b, Ascc3, Bbs4, Bod1l1, Cdc6, Cpe, Cst3, Ctxn1, Dhx35, Dhx9, Dpp8, Exoc6b, Exosc2, Fbln1, Fez2, Fn1, Foxp1, Gjc2, Gtpbp8, Hnrnpa3, Hpd, Ift25, Inhba, Kat6a, Kdm6b, Klf5, Kmt2e, Lama5, Lgals3bp, Lratd2, Lss, Magi2, Med13l, Mmp28, Mx2, Myl4, Myo1b, N4bp2l1, Nectin1, Noct, Nsf, Nsrp1, Numb, Oasl2, Or14j3b, Or4c112b, Or4f7b, Or4p18b, Or6d13, Or8g52b, Or9s18, Osmr, Otud7b, Pak6, Parp14, Phf3, Pon1, Pou2f1, Prp15, Ptgr1, Ptpn1, Qrfp, Rara, Rfc1, Rhbdf2, Rnf151, Rnf187, RT1-CE3, Rt1-ec2, RT1-S3, RT1-T18, Rtn4ip1, Rtn4rl1, Scn1a, Scn2a, Scnn1b, Sft2d1, Slc2a9, Slc39a14, Smarcc1, Tekt2, Tjp3, Tmem45b, Tollip, Tpr, Trim54, TRY4, Tsc22d2, Ube2l6, Vmp1, Vom2r56, Zc3hav1, Zeb2, Zfp618 (PMID 23829299)

The compound affects the expression of mRNA:
- Arhgef4, Doc2b, Ifna4, Ms4a10, Or10s1, Or5al7, Or6c207, Purg, Rhpn2, Runx1t1 (PMID 23829299)

The compound results in increased expression of protein:
- Becn1, Mtor, Sqstm1, Ulk1 (PMID 29518472)
- Cyp2b1, Cyp3a23-3a1 (PMID 23770461)
- Grin2a (PMID 20297801)

The compound results in increased cleavage of protein:
- Map1lc3b (PMID 29518472)

Interactions in context:
- [the compound co-treated with 2,2',3,5',6-pentachlorobiphenyl co-treated with 2,4,5,2',5'-pentachlorobiphenyl co-treated with 2,3,3',4',6-pentachlorobiphenyl co-treated with 2,3',4,4',5-pentachlorobiphenyl co-treated with 2,2',3',4,4',5-hexachlorobiphenyl co-treated with 2,4,5,2',4',5'-hexachlorobiphenyl] results in increased expression of ABCC3 mRNA (PMID 29142165)
- 3-methyladenine inhibits the reaction [the compound results in increased expression of BECN1 protein] (PMID 29518472)
- Sirolimus promotes the reaction [the compound results in increased expression of BECN1 protein] (PMID 29518472)
- CYP2B1 protein results in increased susceptibility to the compound (PMID 10640525)
- Dexamethasone inhibits the reaction [the compound results in increased expression of CYP2B1 mRNA] (PMID 23770461)
- NR1I2 gene mutant form inhibits the reaction [the compound results in increased expression of CYP2B1 protein] (PMID 23770461)
- NR1I2 gene mutant form promotes the reaction [the compound results in increased expression of CYP2B1 mRNA] (PMID 23770461)
- NR1I3 gene mutant form inhibits the reaction [the compound results in increased expression of CYP2B1 mRNA] (PMID 23770461)
- NR1I3 gene mutant form inhibits the reaction [the compound results in increased expression of CYP2B1 protein] (PMID 23770461)
- Okadaic Acid inhibits the reaction [the compound results in increased expression of CYP2B1 mRNA] (PMID 23770461)
- Okadaic Acid inhibits the reaction [the compound results in increased expression of CYP2B1 protein] (PMID 23770461)
- NR1I3 gene mutant form inhibits the reaction [the compound results in increased expression of CYP3A23-3A1 mRNA] (PMID 23770461)
- Okadaic Acid inhibits the reaction [the compound results in increased expression of CYP3A23-3A1 mRNA] (PMID 23770461)
- Okadaic Acid inhibits the reaction [the compound results in increased expression of CYP3A23-3A1 protein] (PMID 23770461)
- 3-methyladenine inhibits the reaction [the compound results in increased cleavage of MAP1LC3B protein] (PMID 29518472)
- Sirolimus promotes the reaction [the compound results in increased cleavage of MAP1LC3B protein] (PMID 29518472)
- Sirolimus inhibits the reaction [the compound results in increased expression of MTOR protein] (PMID 29518472)
- [the compound co-treated with 2,2',3,5',6-pentachlorobiphenyl co-treated with 2,4,5,2',5'-pentachlorobiphenyl co-treated with 2,3,3',4',6-pentachlorobiphenyl co-treated with 2,3',4,4',5-pentachlorobiphenyl co-treated with 2,2',3',4,4',5-hexachlorobiphenyl co-treated with 2,4,5,2',4',5'-hexachlorobiphenyl] results in increased expression of SLC7A5 mRNA (PMID 29142165)
- [the compound co-treated with 2,2',3,5',6-pentachlorobiphenyl co-treated with 2,4,5,2',5'-pentachlorobiphenyl co-treated with 2,3,3',4',6-pentachlorobiphenyl co-treated with 2,3',4,4',5-pentachlorobiphenyl co-treated with 2,2',3',4,4',5-hexachlorobiphenyl co-treated with 2,4,5,2',4',5'-hexachlorobiphenyl] results in increased expression of SLCO1A2 mRNA (PMID 29142165)
- 3-methyladenine inhibits the reaction [the compound results in increased expression of SQSTM1 protein] (PMID 29518472)
- Sirolimus promotes the reaction [the compound results in increased expression of SQSTM1 protein] (PMID 29518472)
- 3-methyladenine inhibits the reaction [the compound results in increased expression of ULK1 protein] (PMID 29518472)
- Sirolimus promotes the reaction [the compound results in increased expression of ULK1 protein] (PMID 29518472)

Effects on cell and tissue processes:
- the compound affects exploration behavior (PMID 39369937)
- the compound results in increased negative regulation of autophagosome maturation, in Hepatocytes, Cell Line (PMID 29518472)
- [the compound results in increased negative regulation of autophagosome maturation] which results in decreased degradation of SQSTM1 protein, in Hepatocytes, Cell Line (PMID 29518472)
- the compound results in increased negative regulation of cell population proliferation, in Hepatocytes, Cell Line (PMID 29518472)
- 3-methyladenine inhibits the reaction [the compound results in increased negative regulation of cell population proliferation], in Hepatocytes, Cell Line (PMID 29518472)
- Sirolimus promotes the reaction [the compound results in increased negative regulation of cell population proliferation], in Hepatocytes, Cell Line (PMID 29518472)
- the compound results in increased positive regulation of apoptotic process, in Hepatocytes, Cell Line (PMID 29518472)
- 3-methyladenine inhibits the reaction [the compound results in increased positive regulation of apoptotic process], in Hepatocytes, Cell Line (PMID 29518472)
- Sirolimus promotes the reaction [the compound results in increased positive regulation of apoptotic process], in Hepatocytes, Cell Line (PMID 29518472)
- the compound results in increased positive regulation of autophagosome assembly, in Hepatocytes, Cell Line (PMID 29518472)
- 3-methyladenine inhibits the reaction [the compound results in increased positive regulation of autophagosome assembly], in Hepatocytes, Cell Line (PMID 29518472)
- Sirolimus promotes the reaction [the compound results in increased positive regulation of autophagosome assembly], in Hepatocytes, Cell Line (PMID 29518472)
- the compound results in increased positive regulation of reactive oxygen species biosynthetic process, in Hepatocytes, Cell Line (PMID 29518472)
- 3-methyladenine inhibits the reaction [the compound results in increased positive regulation of reactive oxygen species biosynthetic process], in Hepatocytes, Cell Line (PMID 29518472)
- Sirolimus promotes the reaction [the compound results in increased positive regulation of reactive oxygen species biosynthetic process], in Hepatocytes, Cell Line (PMID 29518472)
- the compound results in increased positive regulation of superoxide dismutase activity, in Hepatocytes, Cell Line (PMID 29518472)
- Sirolimus inhibits the reaction [the compound results in increased positive regulation of superoxide dismutase activity], in Hepatocytes, Cell Line (PMID 29518472)
- the compound results in increased reactive oxygen species metabolic process, in Cerebellum, Neurons, Cells, Cultured (PMID 23313729)

Compound: 2,5,2',5'-tetrachlorobiphenyl (MeSH C009407)
